MNXR191266: beta-D-galactopyranosyl-(1->3)-N-acetyl-D-hexosamine:phosphate galactosyltransferase

Reaction: N-acetyl-D-glucosamine + alpha-D-galactose 1-phosphate = Lacto-N-biose + phosphate
Not balanced or not checked.
Compounds:
- N-acetyl-D-glucosamine (MNXM1105935; chebi:506227), C8H15NO6, charge 0, SMILES CC(=O)N[C@H]1C(O)O[C@H](CO)[C@@H](O)[C@@H]1O
- alpha-D-galactose 1-phosphate (MNXM1364213; chebi:58336), C6H11O9P, charge -2, SMILES O=P([O-])([O-])O[C@H]1O[C@H](CO)[C@H](O)[C@H](O)[C@H]1O
- Lacto-N-biose (MNXM1106996; keggG:G00284)
- phosphate (MNXM9; chebi:43474), HO4P, charge -2, SMILES [H]OP(=O)([O-])[O-]
EC numbers: 2.4.1.211 (1,3-beta-galactosyl-N-acetylhexosamine phosphorylase)

The same reaction in each source database:
- KEGG R06057 (beta-D-galactopyranosyl-(1->3)-N-acetyl-D-hexosamine:phosphate galactosyltransferase): Lacto-N-biose + Orthophosphate <=> alpha-D-Galactose 1-phosphate + N-Acetyl-D-glucosamine
